5-hexenoyl-ACPs (cpd36686) in ModelSEED biochemistry

formula C20H34N3O9PR2S, charge 0; SMILES *[NH2+][C@@H](COP(=O)([O-])OCC(C)(C)[C@@H](O)C(=O)NCCC(=O)NCCSC(=O)CCCC=C)C(*)=O

Synonyms: O-[S-5-hexenoylpantetheine-4'-phosphoryl]serine residue; a 5-hexenoyl-[acp]; a 5-hexenoyl-[acyl-carrier protein]

MetaCyc 5-hexenoyl-ACPs; ChEBI 86298

Formed in:
- ATP + ACP + 5-hexenoate <=> PPi + AMP + 5-hexenoyl-ACPs (rxn42266)
- O2 + 2 H+ + Hexanoyl-ACP + 2 Reduced-ferredoxins <=> 2 H2O + 2 Oxidized-ferredoxins + 5-hexenoyl-ACPs (rxn44341)
Consumed in:
- O2 + 2 H+ + 2 Reduced-ferredoxins + 5-hexenoyl-ACPs <=> 2 H2O + 2 Oxidized-ferredoxins + 5-hexynoyl-ACPs (rxn42063, EC 1.14.19.40)